SGE1 (SGD:S000006402)
Organism: Saccharomyces cerevisiae S288C
Type: Gene Ontology causal activity model

Annotated activities:
- SGE1 acts in transmembrane transport (input ethidium bromide) [mutant phenotype: PMID 9483795]
- SGE1 acts in transmembrane transport (input methyl methanesulfonate) [mutant phenotype: PMID 9483795]
- SGE1 acts in transmembrane transport (input crystal violet) [mutant phenotype: PMID 9483795]
- SGE1 has xenobiotic transmembrane transporter activity; input methyl methanesulfonate [mutant phenotype: PMID 9483795]
- SGE1 has xenobiotic transmembrane transporter activity; input ethidium bromide [mutant phenotype: PMID 9483795]
- SGE1 has xenobiotic transmembrane transporter activity; input crystal violet [mutant phenotype: PMID 9483795]
Other statements:
- SGE1 (located in endoplasmic reticulum) [high throughput direct assay: PMID 26928762]
- SGE1 (located in plasma membrane) [direct assay: PMID 9483795]